Ortholog: Baculoviridae V-cath endopeptidase
KEGG ortholog K20741
Symbol: VCATH
EC: 3.4.22.50

Functional classification:
* KEGG Orthology (KO) > Brite Hierarchies > Protein families: metabolism > Peptidases and inhibitors
* KEGG Orthology (KO) > Brite Hierarchies > Viral protein families > Viral proteins
* Enzymes > 3. Hydrolases > 3.4  Acting on peptide bonds (peptidases) > 3.4.22  Cysteine endopeptidases > 3.4.22.50  V-cath endopeptidase
* Peptidases and inhibitors > Cysteine peptidases > Family C1: papain family
* Viral proteins > dsDNA viruses > Autographa californica nuclear polyhedrosis virus

References:
* Slack JM et al. Characterization of v-cath, a cathepsin L-like proteinase expressed by the baculovirus Autographa californica multiple nuclear polyhedrosis virus. J Gen Virol 76 ( Pt 5):1091-8 (1995) PMID:7730794
